Pathway figure: Transcriptome Analysis of Large to Giant Congenital Melanocytic Nevus Reveals Cell Cycle Arrest and Immune Evasion: Identifying Potential Targets for Treatment
Paper: Transcriptome Analysis of Large to Giant Congenital Melanocytic Nevus Reveals Cell Cycle Arrest and Immune Evasion: Identifying Potential Targets for Treatment. Boxuan Wei, et al. J Immunol Res. 2021;2021:8512200. PMC8668353, F3

Caption: Reactome pathway enrichment of key module genes. The brighter the color, the more significant the pathway enrichment. The analyses were done using the Reactome pathway database. A Q value <0.05 was considered statistically significant.
